Regulon: RDR1 regulon
Species: Saccharomyces cerevisiae S288c
Database: YEASTRACT+
Systematic name: YOR380W
Product: Rdr1p
Targets: 236 genes: 1 with DNA binding evidence, 236 with expression evidence, 1 with both
Sign: positive means that the factor raises the gene's expression

Chip-on-chip (direct evidence; Harbison 2004, PMID 15343339). Strain S288c. Condition: YPD medium; mid-log phase. Genes bound (1):
AMF1

Microarray analysis - WT vs TF Deletion (indirect evidence; Hellauer 2002, PMID 11882665). Strain FY73. Condition: Yeast cells were grown in rich medium (YPD), to an A600 of 0.8–1.0. Genes negatively regulated (5):
PDR15, PHO84, PDR16, RSB1, PDR5

Northern blot - wt vs TF mutant (indirect evidence; Hellauer 2002, PMID 11882665). Strain S288c. Condition: SC medium; mid-log phase. Genes negatively regulated (1):
PDR16

lacZ - wt vs TF mutant (indirect evidence; Hellauer 2002, PMID 11882665). Strain S288c. Condition: SC medium; mid-log phase. Genes negatively regulated (1):
PDR5

Northern blot - wt vs TF mutant (indirect evidence; Barrales 2008, PMID 18202364). Strain S288c. Genes regulated, sign not stated (1):
FLO11

Microarray analysis - wt vs TF mutant (indirect evidence; Reimand 2010, PMID 20385592). Strain S288c. Condition: YPD medium; mid-log phase. Genes positively regulated (1):
YML094C-A

RT-PCR - wt vs TF mutant (indirect evidence; Nishida-Aoki 2015, PMID 25487302). Strain S288c. Condition: grown in at 30 .C in SDC medium, after exposure of isooctane for 60 min. Genes negatively regulated (1):
PDR5

Microarray analysis - WT vs TF Deletion (indirect evidence; Reimand 2010, PMID 20385592). Strain BY4741; S288C; R1158. Condition: Standard YPD conditions Dataset ewxtracted from The Longhorn Array Database (LAD). Transcription factor gene deletion. Genes negatively regulated (48):
PHO5, AGP1, YGL188C, CAF130, ECL1, YGR151C, HXT1, ARO9, ELO1, NUP120, GRC3, FRE8, PCD1, YLR156W, YLR297W, FKS1, SKI2, YLR416C, FMP27, TAF8, PML39, YAP1, SPO20, MSS1, RCH1,
ARG80, NDE1, YNL338W, AQR1, YNR066C, HPF1, ARG8, PFK27, SDD3, DCS2, AMF1, YOR379C, FRE3, FEX1, YPL216W, MF(ALPHA)1, TIF6, MCM4, MEP3, OSH1, FUI1, NET1, SDC25

Microarray analysis - WT vs TF Deletion (indirect evidence; Reimand 2010, PMID 20385592). Strain BY4741; S288C; R1158. Condition: Standard YPD conditions Dataset ewxtracted from The Longhorn Array Database (LAD). Transcription factor gene deletion. Genes positively regulated (181):
OPY1, CKS1, TYR1, GPX2, ISW1, RIB5, YPT10, DPB3, HMLALPHA2, KRR1, RRP7, MRPL32, TRM8, PPH22, LHP1, GCV1, PAA1, BMH2, KIN1, UBC1, UME6, YDR209C, CPP2, UPC2, GLO2,
RNH202, PEX3, FCF1, DXO1, VMA8, TIR1, SMB1, YER135C, EMP47, GYP8, YPI1, RPN11, YFR006W, ERJ5, CDC55, PEX14, MLC1, USE1, OCH1, YGR011W, MCY1, THG1, TIM21, RRP46, GTF1,
YGR117C, COG2, PHB1, RTS3, CLC1, SKI6, MRPL9, PUP2, RTT102, MSH1, LSM12, YHS7, YCK1, CRP1, OYE2, RPN10, YIL168W, RHO3, SEC28, AGE2, DOT5, SGN1, PRI1, DSN1, SFH5,
LSM1, MRX12, IME1, BAT2, ADD66, YKT6, MRP8, CMC1, VPH2, NFU1, CAP1, MET14, MTD1, YLL037W, RTT109, SED5, MLO50, ARP6, ICT1, SRN2, TOS4, HCR1, YLR225C, SEC72, BER1,
LSM3, GTR1, GIM5, CCS1, ABF2, MUB1, MED11, FDO1, TIF34, FPY1, SSO2, ADD37, GYL1, CLN1, GFD1, TIF11, PRE5, YMR321C, ATP11, ZIM17, RFC3, PCL1, YNL266W, IST1, PDR17,
GIS2, RHO5, BNI5, CUZ1, YAF9, MIC27, OCA1, RAS2, RPS7B, RHO2, YNL089C, HHT2, VPS27, RCF2, ARC35, RSM19, PET494, DCP1, MDY2, ATG19, SFM1, BUB3, CYC2, WHI2, ETT1,
CDC21, UFE1, VPS17, MTR10, RPB10, WTM2, RPN8, MOD5, YOR331C, SNX3, SCP1, NDD1, RDR1, SAM4, PRM4, TFB2, PEX25, YPL071C, RGL1, VPS28, SWI1, TIP41, LTP1, SHP1, PIN4,
SEC17, HHT1, ETR1, NRG2, RFC5, GYP6
